Isopentenyl diphosphate biosynthesis via DXP pathway in Salinispora tropica (strain ATCC BAA-916 / DSM 44818 / JCM 13857 / NBRC 105044 / CNB-440)

Class: Isoprenoid biosynthesis

Sub-pathway: isopentenyl diphosphate from 1-deoxy-D-xylulose 5-phosphate
Step 3 of 6: 4-diphosphocytidyl-2-C-methyl-D-erythritol kinase, gene ispE (Strop_0783), UniProt A4X310, EC 2.7.1.148
  4-CDP-2-C-methyl-D-erythritol + ATP = 4-CDP-2-C-methyl-D-erythritol 2-phosphate + ADP + H(+) [RHEA:18437]
  Function: Catalyzes the phosphorylation of the position 2 hydroxy group of 4-diphosphocytidyl-2C-methyl-D-erythritol.
  Evidence for the pathway: by sequence model
Step 4 of 6: 2-C-methyl-D-erythritol 2,4-cyclodiphosphate synthase, gene ispF (Strop_4260), UniProt A4XCN1, EC 4.6.1.12
  4-CDP-2-C-methyl-D-erythritol 2-phosphate = 2-C-methyl-D-erythritol 2,4-cyclic diphosphate + CMP [RHEA:23864]
  Cofactors: a divalent metal cation
  Evidence for the pathway: by sequence model
Step 5 of 6: 4-hydroxy-3-methylbut-2-en-1-yl diphosphate synthase (flavodoxin), gene ispG (Strop_1352), UniProt A4X4L9, EC 1.17.7.3
  (2E)-4-hydroxy-3-methylbut-2-enyl diphosphate + oxidized [flavodoxin] + H2O + 2 H(+) = 2-C-methyl-D-erythritol 2,4-cyclic diphosphate + reduced [flavodoxin] [RHEA:43604]
  Cofactors: [4Fe-4S] cluster
  Function: Converts 2C-methyl-D-erythritol 2,4-cyclodiphosphate (ME-2,4cPP) into 1-hydroxy-2-methyl-2-(E)-butenyl 4-diphosphate.
  Evidence for the pathway: by sequence model
